Ribose import ATP-binding protein RbsA (rbsA, b3749, UniProt P04983)

Organism: Escherichia coli K-12 MG1655
EC: 7.5.2.7
Location: Cell inner membrane; Peripheral membrane protein
General function: Involved in nucleotide binding
Specific function: Part of the ABC transporter complex RbsABCD involved in ribose import. Responsible for energy coupling to the transport system

Reactions
ADP + Phosphate + 4 Hydrogen ion + Heme + Nickel(2+) + Iron chelate + Taurine + Molybdate + Magnesium + Fe3+ + Potassium + Polyamine + vitamin B12 + Sulfate + glycerol-3-phosphate + Phosphonate + D-Maltose <=> Adenosine triphosphate + 3 Hydrogen ion + Water (R00086; PMID 21988831)

Metabolites
Adenosine triphosphate; ADP; beta-D-Ribopyranose; Hydrogen ion; Inorganic phosphate; Phosphate; Ribose; Water

Gene Ontology
Component: cell part; membrane
Function: adenyl nucleotide binding; adenyl ribonucleotide binding; ATP binding; ATPase activity; binding; carbohydrate transmembrane transporter activity; carbohydrate-transporting ATPase activity; catalytic activity; hydrolase activity; hydrolase activity, acting on acid anhydrides; hydrolase activity, acting on acid anhydrides, in phosphorus-containing anhydrides; nucleoside binding; nucleoside-triphosphatase activity; nucleotide binding; purine nucleoside binding; pyrophosphatase activity; substrate-specific transmembrane transporter activity; transmembrane transporter activity; transporter activity
Process: carbohydrate transport; establishment of localization; transport

References
PMID 8762140, PMID 3011793, PMID 9278503, PMID 3086314, PMID 7686882, PMID 16738553